Pathway figure: Molecular mechanisms of survivin in tumorigenesis
Paper: Survivin and Tumorigenesis: Molecular Mechanisms and Therapeutic Strategies. Xun Chen, et al. J Cancer. 2016;7(3):314-323. PMC4747886, F4
Possible Homo sapiens genes, matched automatically to the figure's text: MDM2, CTNNB1, CDK4, SMAD2, SMAD3, SMAD4, STAT3
Possible Mus musculus genes, matched automatically to the figure's text: Mdm2, Ctnnb1, Cdk4, Smad2, Smad3, Hif1a, Smad4, Stat3

Caption: Molecular mechanisms of survivin in tumorigenesis. (A) Survivin binds and suppresses effector caspases (caspase-3 and 7) and caspase-9, thereby resulting in decreased apoptosis in cancer cells. (B) CDC2 can directly phosphorylate survivin. Survivin also interacts with CDK4, which results in nuclear translocation, thereby leading to S phase shift. (C) Wild-type p53 represses survivin expression at the transcriptional level. (D) Activation of the Wnt signaling pathway leads to accumulation of β-catenin in the cytoplasm, which then translocates to the nucleus to form the β-catenin/TCF enhancer factor transcriptional machinery and upregulate survivin. (E) Both HIF-1α and STAT3 can directly bind to the survivin promoter and function as transcriptional activators of the survivin gene. (F) TGF-β is a negative regulator of survivin. The TGF signaling pathway transcriptionally downregulates survivin expression through a mechanism dependent on Smads 2, 3, and 4.
